Organism: Saccharomyces cerevisiae S288C
Source: CYC2008 curated catalogue

Subunits:
1. GSC2
2. SMK1

Method: Affinity Capture-Western
References: PMID 16116083

Complex: 1,3-beta-glucan synthase complex (Gsc2p/Smk1p)